EC 4.1.2.24: dimethylaniline-N-oxide aldolase (BRENDA)
Reaction: N,N-Dimethylaniline N-oxide = N-methylaniline + formaldehyde
Class: Lyases > Carbon-carbon lyases > Aldehyde-lyases
Synonyms: aldolase, dimethylaniline N-oxide, Microsomal oxidase II, Microsomal N-oxide dealkylase

Protein:
- Sus scrofa [Machinist 1966]

Substrates and products:
- no activity with N-oxide derivatives of trialkylamines, morphine N-ethyl derivatives of aniline N-oxide are dealkylated at a slower rate than methyl derivatives; Sus scrofa [Machinist 1966]
- N,N-Dimethyl-p-toluidine N-oxide -> ?; Sus scrofa [Machinist 1966]
- N,N-Dimethyl1-naphthylamine N-oxide -> N-Methylaniline + formaldehyde; Sus scrofa [Machinist 1966]
- N,N-Dimethylaniline N-oxide -> ?; Sus scrofa [Machinist 1966]
- N-Ethyl-N-methylaniline N-oxide -> ? (weak activity); Sus scrofa [Machinist 1966]
- p-Chlorodimethylaniline N-oxide -> ?; Sus scrofa [Machinist 1966]

Inhibitors (-):
- alpha-Phenyl-alpha-propyl-benzeneacetic acid 2-(diethylamino) ethyl ester (SKF-525A); Sus scrofa [Machinist 1966]
- CO; Sus scrofa [Machinist 1966]
- Pyridine; Sus scrofa [Machinist 1966]

KM:
- 15 mM for N,N-Dimethyl-p-toluidine N-oxide; Sus scrofa [Machinist 1966]
- 20 mM for N,N-Dimethyl-p-toluidine N-oxide (in presence of N,N-dimethylcyclohexylamine); Sus scrofa [Machinist 1966]
- 33 mM for N,N-Dimethylaniline N-oxide; Sus scrofa [Machinist 1966]
- 6 mM for N,N-dimethylnaphthylamine N-oxide; Sus scrofa [Machinist 1966]
- 7 mM for N,N-dimethylnaphthylamine N-oxide (in presence of N,N-dimethylcyclohexylamine); Sus scrofa [Machinist 1966]
- 80 mM for N,N-Dimethylaniline N-oxide (in presence of N,N-dimethylcyclohexylamine); Sus scrofa [Machinist 1966]

Localisation:
- microsome; Sus scrofa [Machinist 1966]

Source tissue:
- liver; Sus scrofa [Machinist 1966]

pH optimum:
- 6.8-7; Sus scrofa [Machinist 1966]

Names used:
- Microsomal oxidase II; Sus scrofa [Machinist 1966]

References:
[Machinist 1966] Machinist, J.M.; Orme-Johnson, W.H.; Ziegler, D.M. Microsomal oxidases. II. Properties of a pork liver microsomal N-oxide dealkylase (1966), Biochemistry, 5, 2939-2943.